Type: protein
Organism: Homo sapiens

Targets:
1. [this protein] up-regulates AKT (protein family) (indirect). PMID 12530968
2. [this protein] up-regulates AKT1 (indirect). PMID 12530968
3. [this protein] up-regulates CEBPA (indirect). PMID 11279134
4. [this protein] up-regulates CEBPB (indirect). PMID 11279134
5. [this protein] up-regulates the activity of LPL (indirect). PMID 21966368
6. [this protein] up-regulates PIK3CG (indirect). PMID 15209375
7. [this protein] up-regulates RHOQ (indirect). PMID 12687004
8. [this protein] up-regulates the activity of SLC2A4 (indirect). PMID 9415393
9. [this protein] up-regulates TRIP10 (indirect). PMID 12242347
10. [this protein] destabilizes APOB (indirect). PMID 23721961
11. [this protein] down-regulates DUSP6 (indirect). PMID 22521266
12. [this protein] down-regulates the activity of FOXO (protein family) (indirect). PMID 10358076
13. [this protein] down-regulates the activity of FOXO1 (indirect). PMID 10358076
14. [this protein] down-regulates GATA2 (indirect). PMID 15837948
15. [this protein] down-regulates GSK3B (indirect). PMID 8250835
16. [this protein] down-regulates the activity of IRS1 (indirect). PMID 15069075
17. [this protein] destabilizes IRS1 (indirect). PMID 17360977
18. [this protein] up-regulates IGF1R by binding. PMID 1851182
19. [this protein] up-regulates the activity of INSR by binding. PMID 16956584, PMID 2550426
20. [this protein] increases the expression of COMT by transcriptional regulation (indirect). PMID 17612537
21. [this protein] increases the expression of LPL by transcriptional regulation (indirect). PMID 21966368
22. [this protein] increases the expression of PPARG by transcriptional regulation (indirect). PMID 11279134

Regulator: INS
Identifier: P01308
Protein name: Insulin